Reaction: Triacylglycerol (16:1(9Z)/16:1(9Z)/16:0) + acyl carrier protein = 1,2-Diacyl-sn-glycerol (dihexadec-9-enoyl, n-C16:1) + palmitoyl-[acyl-carrier protein]
Not balanced or not checked.

The same reaction in each source database:
- BiGG: Acyl carrier protein + Triacylglycerol (16:1(9Z)/16:1(9Z)/16:0) = Palmitoyl-ACP (n-C16:0ACP) + 1,2-Diacyl-sn-glycerol (dihexadec-9-enoyl, n-C16:1)

Names: Acyl-ACP: diacylglycerol acyltransferase (16:1(9Z)/16:1(9Z)/16:0)

Source identifiers: BiGG AACPDAGAT_HDE_HDE_PALM_h
MetaNetX MNXR154165
